(R)-pantothenate biosynthesis in Bacillus pumilus (strain SAFR-032)

Class: Cofactor biosynthesis

Sub-pathway: (R)-pantoate from 3-methyl-2-oxobutanoate
Step 1 of 2: 3-methyl-2-oxobutanoate hydroxymethyltransferase, gene panB (BPUM_1974), UniProt A8FEH7, EC 2.1.2.11
  (6R)-5,10-methylene-5,6,7,8-tetrahydrofolate + 3-methyl-2-oxobutanoate + H2O = 2-dehydropantoate + (6S)-5,6,7,8-tetrahydrofolate [RHEA:11824]
  Cofactors: Mg(2+)
  Location: Cytoplasm
  Evidence for the pathway: by sequence model

Sub-pathway: beta-alanine from L-aspartate
Step 1 of 1: Aspartate 1-decarboxylase, gene panD (BPUM_1972), UniProt A8FEH5, EC 4.1.1.11
  L-aspartate + H(+) = beta-alanine + CO2 [RHEA:19497]
  Cofactors: pyruvate
  Location: Cytoplasm
  Evidence for the pathway: by sequence model

Sub-pathway: (R)-pantothenate from (R)-pantoate and beta-alanine
Step 1 of 1: Pantothenate synthetase, gene panC (BPUM_1973), UniProt A8FEH6, EC 6.3.2.1
  (R)-pantoate + beta-alanine + ATP = (R)-pantothenate + AMP + diphosphate + H(+) [RHEA:10912]
  Location: Cytoplasm
  Function: Catalyzes the condensation of pantoate with beta-alanine in an ATP-dependent reaction via a pantoyl-adenylate intermediate.
  Evidence for the pathway: by sequence model
